desoxypeganine 1
Homo sapiens, Comparative Toxicogenomics Database, MeSH C499396

Desoxypeganine 1 results in decreased activity of protein:
- ACHE (PMID 25522658)
